# T-box(Ser) - Clostridiaceae

Organism: Clostridiaceae
Source: RegPrecise 3
Regulator type: RNA regulatory element
Genomes: Clostridium beijerincki NCIMB 8052 (1 genes); Clostridium perfringens ATCC 13124 (1 genes); Clostridium tetani E88 (3 genes); Clostridium acetobutylicum ATCC 824 (4 genes); Clostridium difficile 630 (1 genes); Clostridium sp. OhILAs (1 genes); Clostridium phytofermentans ISDg (1 genes); Clostridium novyi NT (3 genes); Clostridium cellulolyticum H10 (1 genes); Clostridium botulinum A str. ATCC 3502 (2 genes); Clostridium kluyveri DSM 555 (2 genes); Clostridium butyricum 5521 (1 genes); Clostridium hiranonis DSM 13275 (1 genes)

Regulated gene orthologs, most conserved first:
- serS (Seryl-tRNA synthetase (EC 6.1.1.11)): 12 of 13 genomes (Cbei_1431, CPF_0014, CTC00081, CAC0017, CD0014, Clos_0014, null, NT01CX_0848, Ccel_3183, CBO0510, CBY_1480, CLOHIR_02081)
- yurG (Serine--pyruvate aminotransferase (EC 2.6.1.51)): 4 of 13 genomes (CTC00695, CAC0014, NT01CX_0729, CKL_3817)
- serA (D-3-phosphoglycerate dehydrogenase (EC 1.1.1.95)): 4 of 13 genomes (CTC00694, CAC0015, NT01CX_0728, CKL_3816)
- CAC0016 (Related to HTH domain of SpoOJ/ParA/ParB/repB family, involved in chromosome partitioning): 1 of 13 genomes (CAC0016)

Biological process: Amino acid metabolism
Effector: Ser-tRNA
Regulator family: RF00230
